# UDP-D-xylose:flavonol-3-O-glycoside 2''-O-beta-D-xylosyltransferase
KEGG reaction R06811

## Equation
Rutin + UDP-D-xylose <=> Quercetin 3-(2G-xylosylrutinoside) + UDP

## Compounds
- UDP (C00015, C9H14N2O12P2)
- UDP-D-xylose (C00190, C14H22N2O16P2)
- Rutin (C05625, C27H30O16)
- Quercetin 3-(2G-xylosylrutinoside) (C10175, C32H38O20)

## Substrate-product pairs
- UDP / UDP-D-xylose (RC00005)
- Rutin / Quercetin 3-(2G-xylosylrutinoside) (RC00049)

## Pathways
- Flavone and flavonol biosynthesis (map00944)

## Enzymes
- flavonol-3-O-glycoside xylosyltransferase (EC 2.4.2.35)

## Comment
- flavonol-3-O-glycoside xylosyltransferase
